microRNA: hsa-miR-6794-5p
Species: Homo sapiens
Database: miRTarBase
Content: experimentally tested microRNA to target interactions; genes are those of the organism named

Repressed targets with strong evidence (1):
- SOCS1 (suppressor of cytokine signaling 1): Luciferase reporter assay, Western blotting, qRT-PCR, Immunoprecipitaion (IP) (site TCTTGAGGGGGTCCTCCCCCTC); PMID 38521953

Weak evidence from HITS-CLIP, PMID 19536157 (2):
MYORG, STK35

Weak evidence from HITS-CLIP, PMID 23313552 (3):
ITGA3 ENTREP3 SETD1A

Weak evidence from HITS-CLIP, PMID 24906430 (2):
DNAJC15, SON

Weak evidence from HITS-CLIP, PMID 27418678 (3):
- KIF3B (kinesin family member 3B)
- NMNAT2 (nicotinamide nucleotide adenylyltransferase 2)
- REEP3 (receptor accessory protein 3)

Weak evidence from PAR-CLIP, PMID 20371350 (9):
CC2D1B DCAF7 DIPK2B DNAJC24 IQSEC3 LINC02907 PHF21B SESN3 THRA

Weak evidence from PAR-CLIP, PMID 21572407 (2):
TRIM44, EVI5L

Weak evidence from PAR-CLIP, PMID 22012620 (1):
RAB15

Weak evidence from PAR-CLIP, PMID 23446348 (1):
GLUL

Weak evidence from PAR-CLIP, PMID 23592263 (97):
- LDOC1 (LDOC1 regulator of NFKB signaling)
- SPNS1 (SPNS lysolipid transporter 1, lysophospholipid)
- NEUROD2 (neuronal differentiation 2)
- SNX19 (sorting nexin 19)
- IGF2BP3 (insulin like growth factor 2 mRNA binding protein 3)
- TNPO2 (transportin 2)
- RPRD2 (regulation of nuclear pre-mRNA domain containing 2)
- GATA6 (GATA binding protein 6)
- DPH2 (diphthamide biosynthesis 2)
- LRRC58 (leucine rich repeat containing 58)
- DUSP9 (dual specificity phosphatase 9)
- ERC1 (ELKS/RAB6-interacting/CAST family member 1)
- BCL2L2-PABPN1 (BCL2L2-PABPN1 readthrough)
- KIAA2013 (KIAA2013)
- AFF2 (ALF transcription elongation factor 2)
- CITED4 (Cbp/p300 interacting transactivator with ED-rich tail 4)
- SUMO1 (small ubiquitin like modifier 1)
- QSOX2 (quiescin sulfhydryl oxidase 2)
- PLEKHA3 (pleckstrin homology domain containing A3)
- TIGD5 (tigger transposable element derived 5)
- MEX3A (mex-3 RNA binding family member A)
- ATXN7L3 (ataxin 7 like 3)
- ADO (2-aminoethanethiol dioxygenase)
- SP1 (Sp1 transcription factor)
- FN3K (fructosamine 3 kinase)
- WDTC1 (WD and tetratricopeptide repeats 1)
- GP5 (glycoprotein V platelet)
- PSMD3 (proteasome 26S subunit, non-ATPase 3)
- SSTR1 (somatostatin receptor 1)
- PGPEP1 (pyroglutamyl-peptidase I)
- MAT1A (methionine adenosyltransferase 1A)
- AGO2 (argonaute RISC catalytic component 2)
- BDNF-AS (BDNF antisense RNA)
- SDK1 (sidekick cell adhesion molecule 1)
- LRRC45 (leucine rich repeat containing 45)
- PNPLA6 (patatin like domain 6, lysophospholipase)
- CCDC77 (coiled-coil domain containing 77)
- ALPK3 (alpha kinase 3)
- TOR2A (torsin family 2 member A)
- NDUFA5 (NADH:ubiquinone oxidoreductase subunit A5)
- GRINA (glutamate ionotropic receptor NMDA type subunit associated protein 1)
- NXN (nucleoredoxin)
- NBL1 (NBL1, DAN family BMP antagonist)
- UBE4B (ubiquitination factor E4B)
- SNU13 (small nuclear ribonucleoprotein 13)
- HAND2 (heart and neural crest derivatives expressed 2)
- HHIP (hedgehog interacting protein)
- MICOS10-NBL1 (MICOS10-NBL1 readthrough)
- SHMT2 (serine hydroxymethyltransferase 2)
- PABPN1 (poly(A) binding protein nuclear 1)
- CD55 (CD55 molecule (Cromer blood group))
- ITM2C (integral membrane protein 2C)
- WAC (WW domain containing adaptor with coiled-coil)
- HDLBP (high density lipoprotein binding protein)
- PARS2 (prolyl-tRNA synthetase 2, mitochondrial)
- POC1A (POC1 centriolar protein A)
- TARDBP (TAR DNA binding protein)
- DTX2 (deltex E3 ubiquitin ligase 2)
- AMER1 (APC membrane recruitment protein 1)
- SRCIN1 (SRC kinase signaling inhibitor 1)
- PDGFB (platelet derived growth factor subunit B)
- GABPB1 (GA binding protein transcription factor subunit beta 1)
- KMT5A (lysine methyltransferase 5A)
- UBA1 (ubiquitin like modifier activating enzyme 1)
- RXRB (retinoid X receptor beta)
- SPSB1 (splA/ryanodine receptor domain and SOCS box containing 1)
- GDF5-AS1 (GDF5 antisense RNA 1)
- SLC26A9 (solute carrier family 26 member 9)
- LNPK (lunapark, ER junction formation factor)
- FGFR4 (fibroblast growth factor receptor 4)
- FBXO40 (F-box protein 40)
- TSPYL4 (TSPY like 4)
- EPB41L1 (erythrocyte membrane protein band 4.1 like 1)
- LYN (LYN proto-oncogene, Src family tyrosine kinase)
- SPRY4 (sprouty RTK signaling antagonist 4)
- ZNF34 (zinc finger protein 34)
- TAGLN2 (transgelin 2)
- PRRT2 (proline rich transmembrane protein 2)
- SLC48A1 (solute carrier family 48 member 1)
- TBL1XR1 (TBL1X/Y related 1)
- EMID1 (EMI domain containing 1)
- SORCS2 (sortilin related VPS10 domain containing receptor 2)
- RGP1 (RGP1 partner of RAB6A GEF complex)
- RNF157 (ring finger protein 157)
- PLXND1 (plexin D1)
- BTG2 (BTG anti-proliferation factor 2)
- PSME3 (proteasome activator subunit 3)
- NLGN2 (neuroligin 2)
- ADCY9 (adenylate cyclase 9)
- CCL11 (C-C motif chemokine ligand 11)
- SREBF1 (sterol regulatory element binding transcription factor 1)
- C19orf53 (chromosome 19 open reading frame 53)
- CRTC2 (CREB regulated transcription coactivator 2)
- BAZ2A (bromodomain adjacent to zinc finger domain 2A)
- ITPRIP (inositol 1,4,5-trisphosphate receptor interacting protein)
- CALML3 (calmodulin like 3)
- PRRC2A (proline rich coiled-coil 2A)

Weak evidence from PAR-CLIP, PMID 23708386 (1):
- GDF11 (growth differentiation factor 11)

Weak evidence from PAR-CLIP, PMID 24398324 (1):
RBPJL

Weak evidence from PAR-CLIP, PMID 26701625 (40):
- ADGRL1 (adhesion G protein-coupled receptor L1)
- AP1S1 (adaptor related protein complex 1 subunit sigma 1)
- ARL2 (ARF like GTPase 2)
- BICDL1 (BICD family like cargo adaptor 1)
- CBX6 (chromobox 6)
- CCND1 (cyclin D1)
- CDK16 (cyclin dependent kinase 16)
- CELF1 (CUGBP Elav-like family member 1)
- CERS2 (ceramide synthase 2)
- DDA1 (DET1 and DDB1 associated 1)
- DUS2 (dihydrouridine synthase 2)
- EIF4G1 (eukaryotic translation initiation factor 4 gamma 1)
- HDGF (heparin binding growth factor)
- HOXC8 (homeobox C8)
- HSP90AB1 (heat shock protein 90 alpha family class B member 1)
- HSP90B1 (heat shock protein 90 beta family member 1)
- HSPG2 (heparan sulfate proteoglycan 2)
- JADE2 (jade family PHD finger 2)
- LARP1 (La ribonucleoprotein 1, translational regulator)
- MPP2 (MAGUK p55 scaffold protein 2)
- MRPL44 (mitochondrial ribosomal protein L44)
- MSN (moesin)
- NFIC (nuclear factor I C)
- PIP4K2C (phosphatidylinositol-5-phosphate 4-kinase type 2 gamma)
- PPP1R9B (protein phosphatase 1 regulatory subunit 9B)
- PTPA (protein phosphatase 2 phosphatase activator)
- RAB11B (RAB11B, member RAS oncogene family)
- RNF40 (ring finger protein 40)
- SARS1 (seryl-tRNA synthetase 1)
- SCAMP2 (secretory carrier membrane protein 2)
- SENP2 (SUMO specific peptidase 2)
- SETD5 (SET domain containing 5)
- SLC7A5 (solute carrier family 7 member 5)
- SMC1A (structural maintenance of chromosomes 1A)
- SRF (serum response factor)
- TGFBR3L (transforming growth factor beta receptor 3 like)
- TOR4A (torsin family 4 member A)
- TRAPPC10 (trafficking protein particle complex subunit 10)
- WEE1 (WEE1 G2 checkpoint kinase)
- ZBTB46 (zinc finger and BTB domain containing 46)

Weak evidence from PAR-CLIP, PMID 27292025 (3):
- CCSER2 (coiled-coil serine rich protein 2)
- FOXA1 (forkhead box A1)
- MDM4 (MDM4 regulator of p53)
